Macrophage-Mediated Bone Formation in Scaffolds Modified With MSC-Derived Extracellular Matrix Is Dependent on the Migration Inhibitory Factor Signaling Pathway
Macrophage-Mediated Bone Formation in Scaffolds Modified With MSC-Derived Extracellular Matrix Is Dependent on the Migration Inhibitory Factor Signaling Pathway. Moyuan Deng, et al. Front Cell Dev Biol. 2021;9:714011. PMC8490662, F8

Schematic diagram illustrating the underlying mechanism of macrophage-mediated bone formation in DBM modified by hucMSC-ECM. Briefly, DBM-ECM-induced bone regeneration depends on the osteogenic niche constructed by macrophage-derived paracrine molecules. MIF highly deposited in the DBM-ECM scaffolds activates CD74/CD44 expression in macrophages, subsequently enhances the phosphorylation of P38 and finally upregulates the expression of multiple osteoinductive cytokines, including FGF2, TGFβ3 and OSM, in macrophages, which directs the osteogenesis of BMSCs and promotes bone regeneration.

Possible Homo sapiens genes, matched automatically to the figure's text: MSC, FGF2, TGFB3, OSM, MIF, CD74, CD44
